MNXR144600: R07451

Reaction: 6alpha-hydroxycastasterone (MNXM1372035) = castasterone (MNXM736443)
Not balanced or not checked.
EC numbers: 1.14.-.-

The same reaction in each source database:
- ModelSEED rxn07284 (R07451): 6alpha-Hydroxy-castasterone = 2 H+ + Castasterone
